Capecitabine
organism not stated, Comparative Toxicogenomics Database, MeSH D000069287

Interactions in context:
- Capecitabine affects the localization of and results in decreased phosphorylation of NOS3 protein (PMID 23531514)

Effects on cell and tissue processes:
- Capecitabine results in decreased DNA biosynthetic process (PMID 27631426)
